Reaction: (3S,4R)-7,2'-dihydroxy-4'-methoxyisoflavanol = (+)-medicarpin + H2O
Mass and charge balanced.
Compounds:
- (3S,4R)-7,2'-dihydroxy-4'-methoxyisoflavanol (MNXM746893; chebi:142866), C16H16O5, charge 0, SMILES COC1=CC(O)=C([C@H]2COC3=CC(O)=CC=C3[C@@H]2O)C=C1
- (+)-medicarpin (MNXM7908; chebi:6714), C16H14O4, charge 0, SMILES COC1=CC=C2C(=C1)O[C@@H]1C3=C(C=C(O)C=C3)OC[C@H]21
- H2O (WATER; mnx:WATER), H2O, charge 0, SMILES [H]O[H]

The same reaction in each source database:
- MetaCyc: (3S,4R)-7,2'-dihydroxy-4'-methoxyisoflavanol => (+)-medicarpin + H2O
- Rhea: (3S,4R)-7,2'-dihydroxy-4'-methoxyisoflavanol = (+)-medicarpin + H2O
- ModelSEED: (3S,4R)-4'-methoxyisoflavan-2',4,7-triol = H2O + (+)-Medicarpin

Names: pterocarpan synthase
EC numbers: 4.2.1.139 (pterocarpan synthase)
Source identifiers: MetaCyc RXN-18736, Rhea 58920, ModelSEED rxn41140
MetaNetX MNXR171217
